cranial skeletal system development enabled by adamts2a (D rerio)
Organism: Danio rerio
Type: Gene Ontology causal activity model

Activities:
1. activity of adamts2a [mutant phenotype: PMID 36142585]
   is causally upstream of or within cranial skeletal system development [mutant phenotype: PMID 36142585]

Gene products: adamts2a